12-hydroxyoctadecanoyl-CoA (cpd41272) in ModelSEED biochemistry

formula C39H66N7O18P3S, charge -4; SMILES CCCCCCC(O)CCCCCCCCCCC(=O)SCCNC(=O)CCNC(=O)[C@H](O)C(C)(C)COP(=O)([O-])OP(=O)([O-])OC[C@H]1O[C@@H](n2cnc3c(N)ncnc32)[C@H](O)[C@@H]1OP(=O)([O-])[O-]; InChIKey MPIAMAMOXFUBTE-FWBOWLIOSA-J

Synonyms: 12-hydroxyoctadecanoyl-coenzyme A(4-); 12-hydroxystearoyl-CoA(4-); 12-hydroxystearoyl-coenzyme A(4-)

ChEBI 84202

Formed in:
- ATP + CoA + 12-hydroxyoctadecanoate <=> PPi + AMP + 12-hydroxyoctadecanoyl-CoA (rxn51873)
Consumed in:
- 2 H+ + 2 Malonyl-CoA + 12-hydroxyoctadecanoyl-CoA <=> 3 CoA + 2 CO2 + 4-hydroxy-6-(11-hydroxyheptadecyl)-pyran-2-one (rxn52168)
- 3 H+ + 3 Malonyl-CoA + 12-hydroxyoctadecanoyl-CoA <=> 4 CoA + 3 CO2 + 4-hydroxy-6-(13-hydroxy-2-oxononadecyl)pyran-2-one (rxn52182)